# pregnancy zone protein
KEGG ortholog K23589
Symbol: PZP

Functional classification
* KEGG Orthology (KO) > Brite Hierarchies > Protein families: metabolism > Peptidases and inhibitors
* Peptidases and inhibitors > Peptidase inhibitors > Family I39: alpha2M family

Genes in model organisms
* Homo sapiens (human): PZP
* Mus musculus (house mouse): Pzp2
* Rattus norvegicus (rat): Pzp2

Cross-references
* GO: 0004867

References
* Devriendt K et al. Primary structure of pregnancy zone protein. Molecular cloning of a full-length PZP cDNA clone by the polymerase chain reaction. Biochim Biophys Acta 1088:95-103 (1991) PMID:1989698
